Paeoniflorin
KEGG compound C09959

## Properties
* Formula: C23H28O11
* Exact mass: 480.1632
* Mol weight: 480.46

## Classification
* Glycosides > O-glycosides > Iridoid glycosides

## Cross-references
* CAS: 23180-57-6
* PubChem: 12145
* ChEBI: 7889
* KNApSAcK: C00003011
* J-GLOBAL: J39.219G
